Signalling family: HCRT signalling
Organism: Mus musculus
Source: CellChatDB v2

Ligand -> receptor pairs (+ joins subunits):
Hcrt -> Hcrtr1 (secreted signaling; KEGG: mmu04080)
Hcrt -> Hcrtr2 (secreted signaling; KEGG: mmu04080)

Ligand-side genes: Hcrt (Hypocretin neuropeptide precursor)
Receptor genes: Hcrtr1 (Orexin/Hypocretin receptor type 1); Hcrtr2 (Orexin receptor type 2)